Reaction: N(6)-[(R)-S(8)-succinyldihydrolipoyl]-L-lysine(1-) residue (CHEBI:83120) + coenzyme A(4-) (CHEBI:57287) => succinyl-CoA(5-) (CHEBI:57292) + N(6)-[(R)-dihydrolipoyl]-L-lysine residue (CHEBI:83100)

Mechanism proposal 1 (rating 3 of 3): The first step is the deprotonation of the thiol group of coenzyme A by the active site residue His375. The activated thiolate attacks the carbonyl carbon of the succinylated dihydrolipoyl moiety to form a tetrahedral intermediate, which is stabilised by Thr323'. The collapse of the tetrahedral intermediate results in the succinylation of coenzyme A, and the protonation of the dihydrolipoyl moiety.
Step 1. His275 deprotonates the thiol group.
Step 2. Activated thiolate performs a nucleophilic attack on the carbonyl carbon on the succinyl dihydrolipoyl moiety to form a tetrahedral intermediate stabilised by Thr323.
Step 3. Tetrahedral intermediate collapse which sees the succinyl group transferred to CoA.
Step 4. His375 protonates the dihydrolipoyl moiety.
Chemical components: bimolecular nucleophilic addition, intermediate terminated, overall product formed, native state of enzyme regenerated, unimolecular elimination by the conjugate base, overall reactant used, intermediate formation, proton transfer
References: (PMID:10966480); (PMID:10739245); (PMID:9677295)

Catalytic residues:
- Thr324 (Thr323 in PDB 1c4t chain C, CATH 3.30.559.10): electrostatic stabiliser, polar interaction
- His376 (His375 in PDB 1c4t chain A, CATH 3.30.559.10): activator, proton acceptor, proton donor

The enzyme is dihydrolipoyllysine-residue succinyltransferase (EC 2.3.1.61), M-CSA entry 704. Reference protein: sucB (P0AFG6) of Escherichia coli (strain K12).
The alpha-ketoglutarate dehydrogenase complex (KGDC), also known as the oxoglutarate dehydrogenase complex (OGDC), is composed of multiple copies of three enzymes: oxoglutarate dehydrogenase (E1o), dihydrolipoamide succinyltransferase (E2o), and dihydrolipoamide dehydrogenase (E3o). The E2o component of the KGDC is a modular protein that is composed of one lipoyl domain at the N-terminus, followed by an E1o- and/or E3o-binding domain, and then by a carboxyl terminal catalytic domain. Although the catalytic domain forms trimers, the enzyme forms the octahedral inner core of the multienzyme complex, an aggregation of 24 subunits arranged with 432 point group symmetry. The substrate (dihydrolipoamide) is covalently bound to a specific lysine residue in the lipoyl domain. The enzyme catalyses the transfer of a succinyl group from the S-succinyldihydrolipoyl moiety to coenzyme A.
